NDUFA5 (NADH dehydrogenase (ubiquinone) 1 alpha subcomplex, 5, 13kDa)
Signalling relations curated in SPIKE. Organism: Homo sapiens.

Member of: IP sub-complex (complex)
Interacts with: NDUFB1 (IP) [PMID 16189514]; DAZAP2 (IP) [PMID 16713569]